MNXR204855: reaction in the MetaNetX namespace

Reaction: UDP (MNXM1102128) + des-isopropyl-dihydro-fluvastatin-tetranor-glucuronide (MNXM1582456) = UDP-alpha-D-glucuronate (MNXM1104890) + des-isopropyl-dihydro-fluvastatin-tetranor (MNXM1582454)
Mass and charge balanced.
Compounds:
- UDP (MNXM1102128; chebi:58223), C9H11N2O12P2, charge -3, SMILES O=C1C=CN([C@@H]2O[C@H](COP(=O)([O-])OP(=O)([O-])[O-])[C@@H](O)[C@H]2O)C(=O)N1
- des-isopropyl-dihydro-fluvastatin-tetranor-glucuronide (MNXM1582456; vmhM:fvstetglu), C23H21FNNaO8, charge 0, SMILES O=C([O-])CCC1=C(C2=CC=C(F)C=C2)C2=CC=CC=C2N1C1OC(C(=O)O)C(O)C(O)C1O.[Na+]
- UDP-alpha-D-glucuronate (MNXM1104890; chebi:58052), C15H19N2O18P2, charge -3, SMILES O=C1C=CN([C@@H]2O[C@H](COP(=O)([O-])OP(=O)([O-])O[C@H]3O[C@H](C(=O)[O-])[C@@H](O)[C@H](O)[C@H]3O)[C@@H](O)[C@H]2O)C(=O)N1
- des-isopropyl-dihydro-fluvastatin-tetranor (MNXM1582454; vmhM:fvstet), C17H13FNNaO2, charge 0, SMILES O=C([O-])CCC1=C(C2=CC=C(F)C=C2)C2=CC=CC=C2N1.[Na+]

The same reaction in each source database:
- VMH FVSTETGLUhc: UDP-D-glucuronate + des-isopropyl-dihydro-fluvastatin-tetranor => h + UDP + des-isopropyl-dihydro-fluvastatin-tetranor-glucuronide
